N-Acetyl-beta-D-Hexosaminides (cpd27577) in ModelSEED biochemistry

formula C8H14NO6R, charge 0; SMILES *O[C@@H]1O[C@H](CO)C(O)C(O)C1NC(C)=O

Synonyms: an N-acetyl-beta-D-hexosaminide

MetaCyc N-Acetyl-beta-D-Hexosaminides

Consumed in:
- H2O + N-Acetyl-beta-D-Hexosaminides <=> N-acetyl-beta-D-hexosamines + RH (rxn17969, EC 3.2.1.52)
- H2O + N-Acetyl-beta-D-Hexosaminides <=> Alcohols + N-acetyl-beta-D-hexosamines (rxn41480, EC 3.2.1.52)